Pathway figure: Deficient Phosphorylation of Stat1 in Leukocytes Identifies Neutralizing Antibodies in Multiple Sclerosis Patients Treated with Interferon-Beta
Paper: Deficient Phosphorylation of Stat1 in Leukocytes Identifies Neutralizing Antibodies in Multiple Sclerosis Patients Treated with Interferon-Beta. Sonia Gavasso, et al. PLoS One. 2014;9(2):e88632. PMC3929401, Figure 1
Candidate Homo sapiens genes, from OCR of the figure and alias matching: MX1, JAK1, TYK2, IFNAR1, IFNAR2, STAT6, STAT1, STAT2, STAT4, STAT3

Caption: The workflow diagram shows times and type of sample collection before and after IFN-β administration and sample processing and analysis. Concentrations of NAbs (against IFN-β) and IFN-β were measured in sera. mRNA used for gene expression measurements was extracted from whole blood. For signaling pathway analysis by phosphoflow, immune cell subtypes were identified and phosphorylation levels of various Stat proteins quantified in single cells. If present in sera, NAbs prevent the initiation of the IFN-β signal at the cell surface. In the absence of NAbs IFN-β binds to its cognate receptor and forms an activated receptor complex with associated kinases that phosphorylate Stat proteins at specific residues. The Jak/Stat pathway is the major signaling pathway activated by IFN-β.
